methylthiopropionate biosynthesis

Organism: Mus musculus
Source: MouseCyc (gene list; steps from MetaCyc)

Identifier: PWY-5389
Synonyms: methylthiopropionate biosynthesis
Pathway class: Sulfur-Containing Secondary Compound Biosynthesis
Expected taxonomic range: Bacteria; Viridiplantae
References: PMID 11371200, 16989860, 12715879, 12402029, 16297065, 479166, 8899985

Summary (from the reference record of this pathway):
General Background

3-Methylthiopropanoate is produced by several routes: (i) catabolism of methionine [PMID 479166], (ii) demethylation of dimethylsulfoniopropionate in bacteria [PMID 8899985] or (iii) a shunt route of the 3-methylthiopropanoate biosynthesis.

In the latter route, represented here, 1,2-dihydroxy-3-keto-5-methylthiopentene is oxidized to formate and 3-methylthioproprionate. The purpose of this shunt route, also known as the off-pathway reaction of methionine salvage, is yet unknown; it has been postulated that it might provide a mechanism for regulating methionine levels in vivo [PMID 11371200].

The enzyme responsible for the formation of 3-(methylthio)propanoate is acireductone dioxygenase. This enzyme has been found in a number of species and has been shown to be involved in the catalysis of two reactions: the Fe2+-dependent conversion of 1,2-dihydroxy-5-(methylthio)pent-1-en-3-one into 2-oxo-4-methylthiobutanoate (EC 1.13.11.53) and the Ni2+-dependent conversion of the same substrate into 3-(methylthio)propanoate (EC 1.13.11.54) [PMID 16989860]. This enzyme has been characterized for Klebsiella pneumoniae (see acireductone dioxygenase) and in rice. The latter was shown to catalyze mostly the Fe2+-acireductone dioxygenase step. Indeed, this enzyme appears to have a preference for Fe2+ rather than Ni2+ suggesting it might be involved mostly in the S-methyl-5-thio-α-D-ribose 1-phosphate degradation rather than the shunt pathway producing the cytotoxic compound 3-S-methylthiopropionate [PMID 16297065].

This Pathway in Plants:

In plants, the production of 3-methylthiopropionate remains uncertain. The compound is cytotoxic to plant cells and has been reported in leaves of cassava infected by Xanthomonas campestris as a blight-inducing toxin [Perreaux86]. It is known to be produced by phytopathogens and by soil microorganisms, and to affect the growth of plant seedlings [PMID 12715879].

Reaction steps:
1. 1,2-dihydroxy-5-(methylsulfanyl)pent-1-en-3-one + dioxygen => H+ + 3-(methylsulfanyl)propanoate + formate + carbon monoxide (EC 1.13.11.53; R146-RXN)

Genes (1): Adi1
